# Cidec (cell death-inducing DFFA-like effector c)

Organism: Mus musculus
Source: PhosphoSitePlus regulatory sites

Modified sites with a known effect (3):
- K224 ubiquitylation: TEEEQPAkAKPSSLL | function: protein degradation | PMID 20089860
- K226 ubiquitylation: EEQPAKAkPSSLLPA | function: protein degradation | PMID 20089860
- K236 ubiquitylation: SLLPACLkMLQ____ | function: protein degradation | PMID 20089860

Protein type: Apoptosis
UniProt: P56198
